Smg protein
KEGG ortholog K03747
Symbol: smg

[Functional classification]
  KEGG Orthology (KO) > Not Included in Pathway or Brite > Poorly characterized > General function prediction only

[Genes in model organisms]
  Escherichia coli K-12 MG1655: smg

[Cross-references]
  COG: COG2922
